# References for The Glycerol Uptake (GUP) or Membrane-bound Acyl Transferase (MBOAT) Family (TC 2.A.50)

Abe, Y., Y. Kita, and T. Niikura. (2008). Mammalian Gup1, a homolog of Saccharomyces cerevisiae glycerol uptake/transporter 1, acts as a negative regulator for N-terminal palmitoylation of Sonic hedgehog. F.E.B.S.J. 275: 318-331.
Bleve, G., G. Zacheo, M.S. Cappello, F. Dellaglio, and F. Grieco. (2005). Subcellular localization and functional expression of the glycerol uptake protein 1 (GUP1) of Saccharomyces cerevisiae tagged with green fluorescent protein. Biochem. J. 390: 145-155.
Bosson, R., M. Jaquenoud, and A. Conzelmann. (2006). GUP1 of Saccharomyces cerevisiae encodes an O-acyltransferase involved in remodeling of the GPI anchor. Mol. Biol. Cell 17: 2636-2645.
Caddeo, A., O. Jamialahmadi, G. Solinas, A. Pujia, R.M. Mancina, P. Pingitore, and S. Romeo. (2019). MBOAT7 is anchored to endomembranes by six transmembrane domains. J Struct Biol. [Epub: Ahead of Print]
Campaña, M.B., F.J. Irudayanathan, T.R. Davis, K.R. McGovern-Gooch, R. Loftus, M. Ashkar, N. Escoffery, M. Navarro, M.A. Sieburg, S. Nangia, and J.L. Hougland. (2019). The ghrelin -acyltransferase structure reveals a catalytic channel for transmembrane hormone acylation. J. Biol. Chem. [Epub: Ahead of Print]
Chamoun, Z., R.K. Mann, D. Nellen, D.P. von Kessler, M. Bellotto, P.A. Beachy, and K. Basler. (2001). Skinny hedgehog, an acyltransferase required for palmitoylation and activity of the hedgehog signal. Science 293: 2080-2084.
Coupland, C.E., S.A. Andrei, T.B. Ansell, L. Carrique, P. Kumar, L. Sefer, R.A. Schwab, E.F.X. Byrne, E. Pardon, J. Steyaert, A.I. Magee, T. Lanyon-Hogg, M.S.P. Sansom, E.W. Tate, and C. Siebold. (2021). Structure, mechanism, and inhibition of Hedgehog acyltransferase. Mol. Cell 81: 5025-5038.e10.
Di Sessa, A., S. Guarino, A.P. Passaro, L. Liguori, G.R. Umano, G. Cirillo, E. Miraglia Del Giudice, and P. Marzuillo. (2021). NAFLD and renal function in children: is there a genetic link? Expert Rev Gastroenterol Hepatol 1-10. [Epub: Ahead of Print]
Ferreira, C., S. Silva, F. van Voorst, C. Aguiar, M.C. Kielland-Brandt, A. Brandt, and C. Lucas. (2006). Absence of Gup1p in Saccharomyces cerevisiae results in defective cell wall composition, assembly, stability and morphology. FEMS Yeast Res. 6: 1027-1038.
Ghugtyal, V., C. Vionnet, C. Roubaty, and A. Conzelmann. (2007). CWH43 is required for the introduction of ceramides into GPI anchors in Saccharomyces cerevisiae. Mol. Microbiol. 65: 1493-1502.
Gutierrez, J.A., P.J. Solenberg, D.R. Perkins, J.A. Willency, M.D. Knierman, Z. Jin, D.R. Witcher, S. Luo, J.E. Onyia, and J.E. Hale. (2008). Ghrelin octanoylation mediated by an orphan lipid transferase. Proc. Natl. Acad. Sci. USA 105: 6320-6325.
Heaton, M.P. and F.C. Neuhaus. (1992). Biosynthesis of D-alanyl-lipoteichoic acid: cloning, nucleotide sequence, and expression of the Lactobacillus casei gene for the D-alanine-activating enzyme. J. Bacteriol. 174: 4707-4717.
Helsley, R.N., V. Venkateshwari, A.L. Brown, A.D. Gromovsky, R.C. Schugar, I. Ramachandiran, K. Fung, M.N. Kabbany, R. Banerjee, C.K. Neumann, C. Finney, P. Pathak, O. Danny, L.J. Osborn, W. Massey, R. Zhang, A. Kadam, B.E. Sansbury, C. Pan, J. Sacks, R.G. Lee, R.M. Crooke, M.J. Graham, M.E. Lemieux, V. Gogonea, J.P. Kirwan, D.S. Allende, M. Civelek, P.L. Fox, L.L. Rudel, A.J. Lusis, M. Spite, and J.M. Brown. (2019). Obesity-linked suppression of membrane-bound -Acyltransferase 7 (MBOAT7) drives non-alcoholic fatty liver disease. Elife 8:. [Epub: Ahead of Print]
Holst, B., C. Lunde, F. Lages, R. Oliveira, C. Lucas and M.C. Kielland-Brandt (2000). GUP1 and its close homologue GUP2, encoding multimembrane-spaning proteins involved in active glycerol uptake in Saccharomyces cerevisiae. Mol. Microbiol. 37: 108-124.
Jaquenoud, M., M. Pagac, A. Signorell, M. Benghezal, J. Jelk, P. Bütikofer, and A. Conzelmann. (2008). The Gup1 homologue of Trypanosoma brucei is a GPI glycosylphosphatidylinositol remodelase. Mol. Microbiol. 67: 202-212.
Jeppson, S., H. Mattisson, K. Demski, and I. Lager. (2020). A predicted transmembrane region in plant diacylglycerol acyltransferase 2 regulates specificity towards very long chain acyl-CoAs. J. Biol. Chem. [Epub: Ahead of Print]
Jiang, Y., T.L. Benz, and S.B. Long. (2021). Substrate and product complexes reveal mechanisms of Hedgehog acylation by HHAT. Science 372: 1215-1219.
Lee, H.C., T. Inoue, R. Imae, N. Kono, S. Shirae, S. Matsuda, K. Gengyo-Ando, S. Mitani, and H. Arai. (2008). Caenorhabditis elegans mboa-7, a member of the MBOAT family, is required for selective incorporation of polyunsaturated fatty acids into phosphatidylinositol. Mol. Biol. Cell 19: 1174-1184.
Lee, J.D. and J.E. Treisman. (2001). Sightless has homology to transmembrane acyltransferases and is required to generate active Hedgehog protein. Curr. Biol. 11: 1147-1152.
Longo, M., M. Meroni, E. Paolini, V. Erconi, F. Carli, F. Fortunato, D. Ronchi, R. Piciotti, S. Sabatini, C. Macchi, A. Alisi, L. Miele, G. Soardo, G.P. Comi, L. Valenti, M. Ruscica, A.L. Fracanzani, A. Gastaldelli, and P. Dongiovanni. (2021). TM6SF2/PNPLA3/MBOAT7 Loss-of-Function Genetic Variants Impact on NAFLD Development and Progression Both in Patients and in In Vitro Models. Cell Mol Gastroenterol Hepatol 13: 759-788. [Epub: Ahead of Print]
Lucas, C., C. Ferreira, G. Cazzanelli, R. Franco-Duarte, and J. Tulha. (2016). Yeast Gup1(2) Proteins Are Homologues of the Hedgehog Morphogens Acyltransferases HHAT(L): Facts and Implications. J Dev Biol 4:.
Ma, D., Z. Wang, C.N. Merrikh, K.S. Lang, P. Lu, X. Li, H. Merrikh, Z. Rao, and W. Xu. (2018). Crystal structure of a membrane-bound O-acyltransferase. Nature 562: 286-290.
Ma, Z., J.M. Onorato, L. Chen, D.W. Nelson, C.E. Yen, and D. Cheng. (2017). Synthesis of neutral ether lipid monoalkyl-diacylglycerol by lipid acyltransferases. J Lipid Res 58: 1091-1099.
Matsuda, S., T. Inoue, H.C. Lee, N. Kono, F. Tanaka, K. Gengyo-Ando, S. Mitani, and H. Arai. (2008). Member of the membrane-bound O-acyltransferase (MBOAT) family encodes a lysophospholipid acyltransferase with broad substrate specificity. Genes Cells 13: 879-888.
Perego, M., P. Glaser, A. Minutello, M.A. Strauch, K. Leopold, and W. Fischer W. (1995). Incorporation of D-alanine into lipoteichoic acid and wall teichoic acid in Bacillus subtilis. Identification of genes and regulation. J. Biol. Chem. 270: 15598-15606.
Wang, L., H. Qian, Y. Nian, Y. Han, Z. Ren, H. Zhang, L. Hu, B.V.V. Prasad, A. Laganowsky, N. Yan, and M. Zhou. (2020). Structure and mechanism of human diacylglycerol O-acyltransferase 1. Nature 581: 329-332.